mono-(2-ethylhexyl)phthalate (part 3 of 11)
Mus musculus, Comparative Toxicogenomics Database, MeSH C016599

- [mono-(2-ethylhexyl)phthalate co-treated with CGA protein] results in decreased expression of ILK protein (PMID 20463053)
- [mono-(2-ethylhexyl)phthalate co-treated with CGA protein] results in decreased expression of IMPA1 mRNA (PMID 20463053)
- [mono-(2-ethylhexyl)phthalate co-treated with CGA protein] results in decreased expression of IRS1 protein (PMID 20463053)
- [mono-(2-ethylhexyl)phthalate co-treated with CGA protein] results in decreased expression of ITGA2 protein (PMID 20463053)
- [mono-(2-ethylhexyl)phthalate co-treated with CGA protein] results in decreased expression of ITGB4 mRNA (PMID 20463053)
- [mono-(2-ethylhexyl)phthalate co-treated with CGA protein] results in decreased expression of KIF11 protein (PMID 20463053)
- [mono-(2-ethylhexyl)phthalate co-treated with CGA protein] results in decreased expression of KIFAP3 protein (PMID 20463053)
- [mono-(2-ethylhexyl)phthalate co-treated with CGA protein] results in decreased expression of KLF11 protein (PMID 20463053)
- [mono-(2-ethylhexyl)phthalate co-treated with CGA protein] results in decreased expression of MAP2K1 protein (PMID 20463053)
- [mono-(2-ethylhexyl)phthalate co-treated with CGA protein] results in decreased expression of MAP2K4 protein (PMID 20463053)
- [mono-(2-ethylhexyl)phthalate co-treated with CGA protein] results in decreased expression of MAPK1 protein (PMID 20463053)
- [mono-(2-ethylhexyl)phthalate co-treated with CGA protein] results in decreased expression of MAPK8 protein (PMID 20463053)
- [mono-(2-ethylhexyl)phthalate co-treated with CGA protein] results in decreased expression of MARCKS mRNA (PMID 20463053)
- [mono-(2-ethylhexyl)phthalate co-treated with CGA protein] results in decreased expression of MCC protein (PMID 20463053)
- [mono-(2-ethylhexyl)phthalate co-treated with CGA protein] results in decreased expression of MIS18BP1 mRNA (PMID 20463053)
- [mono-(2-ethylhexyl)phthalate co-treated with CGA protein] results in decreased expression of MRPL21 mRNA (PMID 20463053)
- [mono-(2-ethylhexyl)phthalate co-treated with CGA protein] results in decreased expression of MSH2 mRNA (PMID 20463053)
- [mono-(2-ethylhexyl)phthalate co-treated with CGA protein] results in decreased expression of MSH2 protein (PMID 20463053)
- [mono-(2-ethylhexyl)phthalate co-treated with CGA protein] results in decreased expression of MYBBP1A protein (PMID 20463053)
- [mono-(2-ethylhexyl)phthalate co-treated with CGA protein] results in decreased expression of NDUFA5 mRNA (PMID 20463053)
- [mono-(2-ethylhexyl)phthalate co-treated with CGA protein] results in decreased expression of NINJ1 protein (PMID 20463053)
- [mono-(2-ethylhexyl)phthalate co-treated with CGA protein] results in decreased expression of ORC6 mRNA (PMID 20463053)
- [mono-(2-ethylhexyl)phthalate co-treated with CGA protein] results in decreased expression of PCYOX1 protein (PMID 20463053)
- [mono-(2-ethylhexyl)phthalate co-treated with CGA protein] results in decreased expression of PDCD6IP protein (PMID 20463053)
- [mono-(2-ethylhexyl)phthalate co-treated with CGA protein] results in decreased expression of PIK3C2A protein (PMID 20463053)
- [mono-(2-ethylhexyl)phthalate co-treated with CGA protein] results in decreased expression of PITPNA protein (PMID 20463053)
- [mono-(2-ethylhexyl)phthalate co-treated with CGA protein] results in decreased expression of PLEC protein (PMID 20463053)
- [mono-(2-ethylhexyl)phthalate co-treated with CGA protein] results in decreased expression of RASAL1 protein (PMID 20463053)
- [mono-(2-ethylhexyl)phthalate co-treated with CGA protein] results in decreased expression of RBP4 protein (PMID 20463053)
- [mono-(2-ethylhexyl)phthalate co-treated with CGA protein] results in decreased expression of RPS6KA1 protein (PMID 20463053)
- [mono-(2-ethylhexyl)phthalate co-treated with CGA protein] results in decreased expression of RSL1D1 mRNA (PMID 20463053)
- [mono-(2-ethylhexyl)phthalate co-treated with CGA protein] results in decreased expression of SHC3 protein (PMID 20463053)
- [mono-(2-ethylhexyl)phthalate co-treated with CGA protein] results in decreased expression of SLC3A2 protein (PMID 20463053)
- [mono-(2-ethylhexyl)phthalate co-treated with CGA protein] results in decreased expression of SNHG1 mRNA (PMID 20463053)
- [mono-(2-ethylhexyl)phthalate co-treated with CGA protein] results in decreased expression of SSB mRNA (PMID 20463053)
- [mono-(2-ethylhexyl)phthalate co-treated with CGA protein] results in decreased expression of STAR mRNA (PMID 20463053)
- [mono-(2-ethylhexyl)phthalate co-treated with CGA protein] results in decreased expression of STAT3 protein (PMID 20463053)
- [mono-(2-ethylhexyl)phthalate co-treated with CGA protein] results in decreased expression of STAT6 mRNA (PMID 20463053)
- [mono-(2-ethylhexyl)phthalate co-treated with CGA protein] results in decreased expression of STAT6 protein (PMID 20463053)
- [mono-(2-ethylhexyl)phthalate co-treated with CGA protein] results in decreased expression of STRN protein (PMID 20463053)
- [mono-(2-ethylhexyl)phthalate co-treated with CGA protein] results in decreased expression of STX8 protein (PMID 20463053)
- [mono-(2-ethylhexyl)phthalate co-treated with CGA protein] results in decreased expression of TCP1 mRNA (PMID 20463053)
- [mono-(2-ethylhexyl)phthalate co-treated with CGA protein] results in decreased expression of TEAD1 protein (PMID 20463053)
- [mono-(2-ethylhexyl)phthalate co-treated with CGA protein] results in decreased expression of TFCP2 protein (PMID 20463053)
- [mono-(2-ethylhexyl)phthalate co-treated with CGA protein] results in decreased expression of TNPO1 protein (PMID 20463053)
- [mono-(2-ethylhexyl)phthalate co-treated with CGA protein] results in decreased expression of TRP53 protein (PMID 20463053)
- [mono-(2-ethylhexyl)phthalate co-treated with CGA protein] results in decreased expression of TSPO mRNA (PMID 20463053)
- [mono-(2-ethylhexyl)phthalate co-treated with CGA protein] results in decreased expression of UBE3A protein (PMID 20463053)
- [mono-(2-ethylhexyl)phthalate co-treated with CGA protein] results in decreased expression of XPO1 mRNA (PMID 20463053)
- [mono-(2-ethylhexyl)phthalate co-treated with CGA protein] results in decreased expression of XPO1 protein (PMID 20463053)
- [mono-(2-ethylhexyl)phthalate co-treated with CGA protein] results in decreased expression of ZC3H15 mRNA (PMID 20463053)
- [mono-(2-ethylhexyl)phthalate co-treated with CGA protein] results in decreased expression of ZFP68 mRNA (PMID 20463053)
- [mono-(2-ethylhexyl)phthalate co-treated with CGA protein] results in decreased expression of ZFP97 mRNA (PMID 20463053)
- [mono-(2-ethylhexyl)phthalate co-treated with CGA protein] results in increased expression of CHEK1 protein (PMID 20463053)
- [mono-(2-ethylhexyl)phthalate co-treated with CGA protein] results in increased expression of EIF6 protein (PMID 20463053)
- [mono-(2-ethylhexyl)phthalate co-treated with CGA protein] results in increased expression of FUS protein (PMID 20463053)
- [mono-(2-ethylhexyl)phthalate co-treated with CGA protein] results in increased expression of GFRA1 protein (PMID 20463053)
- [mono-(2-ethylhexyl)phthalate co-treated with CGA protein] results in increased expression of GIT2 protein (PMID 20463053)
- [mono-(2-ethylhexyl)phthalate co-treated with CGA protein] results in increased expression of GSK3B protein (PMID 20463053)
- [mono-(2-ethylhexyl)phthalate co-treated with CGA protein] results in increased expression of IRAK1 protein (PMID 20463053)
- [mono-(2-ethylhexyl)phthalate co-treated with CGA protein] results in increased expression of JUN protein (PMID 20463053)
- [mono-(2-ethylhexyl)phthalate co-treated with CGA protein] results in increased expression of KHDRBS1 protein (PMID 20463053)
- [mono-(2-ethylhexyl)phthalate co-treated with CGA protein] results in increased expression of KPNB1 protein (PMID 20463053)
- [mono-(2-ethylhexyl)phthalate co-treated with CGA protein] results in increased expression of KSR1 protein (PMID 20463053)
- [mono-(2-ethylhexyl)phthalate co-treated with CGA protein] results in increased expression of LRRFIP1 protein (PMID 20463053)
- [mono-(2-ethylhexyl)phthalate co-treated with CGA protein] results in increased expression of LTBP3 mRNA (PMID 20463053)
- [mono-(2-ethylhexyl)phthalate co-treated with CGA protein] results in increased expression of MAPK10 protein (PMID 20463053)
- [mono-(2-ethylhexyl)phthalate co-treated with CGA protein] results in increased expression of MAPK3 protein (PMID 20463053)
- [mono-(2-ethylhexyl)phthalate co-treated with CGA protein] results in increased expression of MAPRE1 protein (PMID 20463053)
- [mono-(2-ethylhexyl)phthalate co-treated with CGA protein] results in increased expression of MPRIP protein (PMID 20463053)
- [mono-(2-ethylhexyl)phthalate co-treated with CGA protein] results in increased expression of MSC mRNA (PMID 20463053)
- [mono-(2-ethylhexyl)phthalate co-treated with CGA protein] results in increased expression of NR4A2 protein (PMID 20463053)
- [mono-(2-ethylhexyl)phthalate co-treated with CGA protein] results in increased expression of NUP62 protein (PMID 20463053)
- [mono-(2-ethylhexyl)phthalate co-treated with CGA protein] results in increased expression of PDCD6 protein (PMID 20463053)
- [mono-(2-ethylhexyl)phthalate co-treated with CGA protein] results in increased expression of PMS2 protein (PMID 20463053)
- [mono-(2-ethylhexyl)phthalate co-treated with CGA protein] results in increased expression of PRKAR2B protein (PMID 20463053)
- [mono-(2-ethylhexyl)phthalate co-treated with CGA protein] results in increased expression of PRSS32 mRNA (PMID 20463053)
- [mono-(2-ethylhexyl)phthalate co-treated with CGA protein] results in increased expression of PXN protein (PMID 20463053)
- [mono-(2-ethylhexyl)phthalate co-treated with CGA protein] results in increased expression of RAB11A protein (PMID 20463053)
- [mono-(2-ethylhexyl)phthalate co-treated with CGA protein] results in increased expression of RABEP1 protein (PMID 20463053)
- [mono-(2-ethylhexyl)phthalate co-treated with CGA protein] results in increased expression of RAD9A protein (PMID 20463053)
- [mono-(2-ethylhexyl)phthalate co-treated with CGA protein] results in increased expression of RBBP9 protein (PMID 20463053)
- [mono-(2-ethylhexyl)phthalate co-treated with CGA protein] results in increased expression of RPL19 mRNA (PMID 20463053)
- [mono-(2-ethylhexyl)phthalate co-treated with CGA protein] results in increased expression of SART3 mRNA (PMID 20463053)
- [mono-(2-ethylhexyl)phthalate co-treated with CGA protein] results in increased expression of SCX mRNA (PMID 20463053)
- [mono-(2-ethylhexyl)phthalate co-treated with CGA protein] results in increased expression of SH2B1 protein (PMID 20463053)
- [mono-(2-ethylhexyl)phthalate co-treated with CGA protein] results in increased expression of STAT1 protein (PMID 20463053)
- [mono-(2-ethylhexyl)phthalate co-treated with CGA protein] results in increased expression of TCEA1 protein (PMID 20463053)
- [mono-(2-ethylhexyl)phthalate co-treated with CGA protein] results in increased expression of UBE2L3 protein (PMID 20463053)
- [mono-(2-ethylhexyl)phthalate co-treated with CGA protein] results in increased expression of VASP protein (PMID 20463053)
- [mono-(2-ethylhexyl)phthalate co-treated with CGA protein] results in increased expression of VTI1B protein (PMID 20463053)
- [mono-(2-ethylhexyl)phthalate co-treated with CGA protein] results in increased expression of ZFP148 protein (PMID 20463053)
- mono-(2-ethylhexyl)phthalate inhibits the reaction [CGA protein results in increased abundance of Progesterone] (PMID 27181934, 34768887)
- mono-(2-ethylhexyl)phthalate inhibits the reaction [CGA protein results in increased abundance of Testosterone] (PMID 34768887)
- [mono-(2-ethylhexyl)phthalate co-treated with Tretinoin] results in increased expression of CGN mRNA (PMID 36189433)
- [mono-(2-ethylhexyl)phthalate co-treated with Tretinoin] results in decreased expression of CH25H mRNA (PMID 36189433)
- [mono-(2-ethylhexyl)phthalate co-treated with Tretinoin] results in increased expression of CHAC1 mRNA (PMID 36189433)
- [monoethyl phthalate co-treated with mono-(2-ethylhexyl)phthalate co-treated with monobutyl phthalate co-treated with monoisononylphthalate co-treated with mono-isobutyl phthalate co-treated with mono-benzyl phthalate] affects the expression of CHAF1A mRNA (PMID 39752319)
- [mono-(2-ethylhexyl)phthalate co-treated with Tretinoin] results in decreased expression of CHL1 mRNA (PMID 36189433)
- [mono-(2-ethylhexyl)phthalate co-treated with Tretinoin] results in decreased expression of CHODL mRNA (PMID 36189433)
- [monoethyl phthalate co-treated with mono-(2-ethylhexyl)phthalate co-treated with monobutyl phthalate co-treated with monoisononylphthalate co-treated with mono-isobutyl phthalate co-treated with mono-benzyl phthalate] affects the expression of CHP2 mRNA (PMID 39752319)
- [mono-(2-ethylhexyl)phthalate co-treated with Tretinoin] results in decreased expression of CHRM2 mRNA (PMID 36189433)
- [mono-(2-ethylhexyl)phthalate co-treated with Tretinoin] results in decreased expression of CHRM3 mRNA (PMID 36189433)
- [mono-(2-ethylhexyl)phthalate co-treated with Tretinoin] results in decreased expression of CHRND mRNA (PMID 36189433)
- [mono-(2-ethylhexyl)phthalate co-treated with Tretinoin] results in decreased expression of CHST11 mRNA (PMID 36189433)
- [monoethyl phthalate co-treated with mono-(2-ethylhexyl)phthalate co-treated with monobutyl phthalate co-treated with monoisononylphthalate co-treated with mono-isobutyl phthalate co-treated with mono-benzyl phthalate] affects the expression of CHST15 mRNA (PMID 39752319)
- [mono-(2-ethylhexyl)phthalate co-treated with Tretinoin] results in decreased expression of CHST8 mRNA (PMID 36189433)
- [monoethyl phthalate co-treated with mono-(2-ethylhexyl)phthalate co-treated with monobutyl phthalate co-treated with monoisononylphthalate co-treated with mono-isobutyl phthalate co-treated with mono-benzyl phthalate] affects the expression of CHTF18 mRNA (PMID 39752319)
- [mono-(2-ethylhexyl)phthalate co-treated with Tretinoin] results in increased expression of CIDEA mRNA (PMID 36189433)
- [mono-(2-ethylhexyl)phthalate co-treated with Tretinoin] results in decreased expression of CIITA mRNA (PMID 36189433)
- [mono-(2-ethylhexyl)phthalate co-treated with Tretinoin] results in increased expression of CITED4 mRNA (PMID 36189433)
- [mono-(2-ethylhexyl)phthalate co-treated with Tretinoin] results in decreased expression of CKM mRNA (PMID 36189433)
- [mono-(2-ethylhexyl)phthalate co-treated with Tretinoin] results in decreased expression of CKMT1 mRNA (PMID 36189433)
- [monoethyl phthalate co-treated with mono-(2-ethylhexyl)phthalate co-treated with monobutyl phthalate co-treated with monoisononylphthalate co-treated with mono-isobutyl phthalate co-treated with mono-benzyl phthalate] affects the expression of CKS1B mRNA (PMID 39752319)
- [monoethyl phthalate co-treated with mono-(2-ethylhexyl)phthalate co-treated with monobutyl phthalate co-treated with monoisononylphthalate co-treated with mono-isobutyl phthalate co-treated with mono-benzyl phthalate] affects the expression of CKS2 mRNA (PMID 39752319)
- [mono-(2-ethylhexyl)phthalate co-treated with Tretinoin] results in decreased expression of CLCA1 mRNA (PMID 36189433)
- [mono-(2-ethylhexyl)phthalate co-treated with Tretinoin] results in increased expression of CLCA3A2 mRNA (PMID 36189433)
- [mono-(2-ethylhexyl)phthalate co-treated with Tretinoin] results in increased expression of CLDN11 mRNA (PMID 36189433)
- [mono-(2-ethylhexyl)phthalate co-treated with Tretinoin] results in decreased expression of CLDN2 mRNA (PMID 36189433)
- [mono-(2-ethylhexyl)phthalate co-treated with Tretinoin] results in decreased expression of CLDN4 mRNA (PMID 36189433)
- Lycopene inhibits the reaction [mono-(2-ethylhexyl)phthalate results in decreased expression of CLDN5 protein] (PMID 36087924)
- [mono-(2-ethylhexyl)phthalate co-treated with Tretinoin] results in increased expression of CLDN7 mRNA (PMID 36189433)
- [mono-(2-ethylhexyl)phthalate co-treated with Tretinoin] results in decreased expression of CLEC18A mRNA (PMID 36189433)
- [mono-(2-ethylhexyl)phthalate co-treated with Tretinoin] results in decreased expression of CLEC4A1 mRNA (PMID 36189433)
- [mono-(2-ethylhexyl)phthalate co-treated with Tretinoin] results in increased expression of CLEC7A mRNA (PMID 36189433)
- [mono-(2-ethylhexyl)phthalate co-treated with Tretinoin] results in increased expression of CLIC6 mRNA (PMID 36189433)
- [mono-(2-ethylhexyl)phthalate co-treated with Tretinoin] results in increased expression of CLVS1 mRNA (PMID 36189433)
- [mono-(2-ethylhexyl)phthalate co-treated with Tretinoin] results in decreased expression of CNKSR1 mRNA (PMID 36189433)
- [mono-(2-ethylhexyl)phthalate co-treated with Tretinoin] results in decreased expression of CNMD mRNA (PMID 36189433)
- [mono-(2-ethylhexyl)phthalate co-treated with Tretinoin] results in increased expression of CNP mRNA (PMID 36189433)
- [mono-(2-ethylhexyl)phthalate co-treated with Tretinoin] results in increased expression of CNPY1 mRNA (PMID 36189433)
- [mono-(2-ethylhexyl)phthalate co-treated with Tretinoin] results in decreased expression of CNTN2 mRNA (PMID 36189433)
- [mono-(2-ethylhexyl)phthalate co-treated with Tretinoin] results in decreased expression of CNTNAP5A mRNA (PMID 36189433)
- [mono-(2-ethylhexyl)phthalate co-treated with Tretinoin] results in increased expression of COL4A3 mRNA (PMID 36189433)
- [mono-(2-ethylhexyl)phthalate co-treated with Tretinoin] results in increased expression of COL4A4 mRNA (PMID 36189433)
- [mono-(2-ethylhexyl)phthalate co-treated with Tretinoin] results in decreased expression of COL4A6 mRNA (PMID 36189433)
- [mono-(2-ethylhexyl)phthalate co-treated with Tretinoin] results in increased expression of COL8A1 mRNA (PMID 36189433)
- [mono-(2-ethylhexyl)phthalate co-treated with Tretinoin] results in decreased expression of COMP mRNA (PMID 36189433)
- [mono-(2-ethylhexyl)phthalate co-treated with Tretinoin] results in increased expression of CORO2A mRNA (PMID 36189433)
- [mono-(2-ethylhexyl)phthalate co-treated with Tretinoin] results in decreased expression of CORO6 mRNA (PMID 36189433)
- [mono-(2-ethylhexyl)phthalate co-treated with Tretinoin] results in increased expression of COX6A2 mRNA (PMID 36189433)
- [mono-(2-ethylhexyl)phthalate co-treated with Tretinoin] results in increased expression of CP mRNA (PMID 36189433)
- [monoethyl phthalate co-treated with mono-(2-ethylhexyl)phthalate co-treated with monobutyl phthalate co-treated with monoisononylphthalate co-treated with mono-isobutyl phthalate co-treated with mono-benzyl phthalate] affects the expression of CPQ mRNA (PMID 39752319)
- [Diethylhexyl Phthalate results in increased abundance of mono-(2-ethylhexyl)phthalate] which results in increased expression of CPT1A mRNA (PMID 38730545)
- [monoethyl phthalate co-treated with mono-(2-ethylhexyl)phthalate co-treated with monobutyl phthalate co-treated with monoisononylphthalate co-treated with mono-isobutyl phthalate co-treated with mono-benzyl phthalate] affects the expression of CPXM2 mRNA (PMID 39752319)
- [mono-(2-ethylhexyl)phthalate co-treated with Tretinoin] results in increased expression of CRABP1 mRNA (PMID 36189433)
- [mono-(2-ethylhexyl)phthalate co-treated with Tretinoin] results in decreased expression of CRB1 mRNA (PMID 36189433)
- [monoethyl phthalate co-treated with mono-(2-ethylhexyl)phthalate co-treated with monobutyl phthalate co-treated with monoisononylphthalate co-treated with mono-isobutyl phthalate co-treated with mono-benzyl phthalate] affects the expression of CREB3L3 mRNA (PMID 39752319)
- [monoethyl phthalate co-treated with mono-(2-ethylhexyl)phthalate co-treated with monobutyl phthalate co-treated with monoisononylphthalate co-treated with mono-isobutyl phthalate co-treated with mono-benzyl phthalate] affects the expression of CRIM1 mRNA (PMID 39752319)
- [monoethyl phthalate co-treated with mono-(2-ethylhexyl)phthalate co-treated with monobutyl phthalate co-treated with monoisononylphthalate co-treated with mono-isobutyl phthalate co-treated with mono-benzyl phthalate] affects the expression of CRYBA4 mRNA (PMID 39752319)
- [mono-(2-ethylhexyl)phthalate co-treated with Tretinoin] results in decreased expression of CRYBB1 mRNA (PMID 36189433)
- [mono-(2-ethylhexyl)phthalate co-treated with Tretinoin] results in decreased expression of CSMD3 mRNA (PMID 36189433)
- [mono-(2-ethylhexyl)phthalate co-treated with Tretinoin] results in decreased expression of CSPG4 mRNA (PMID 36189433)
- [mono-(2-ethylhexyl)phthalate co-treated with Tretinoin] results in increased expression of CST11 mRNA (PMID 36189433)
- [mono-(2-ethylhexyl)phthalate co-treated with Tretinoin] results in increased expression of CST12 mRNA (PMID 36189433)
- [mono-(2-ethylhexyl)phthalate co-treated with Tretinoin] results in increased expression of CST9 mRNA (PMID 36189433)
- [mono-(2-ethylhexyl)phthalate co-treated with Tretinoin] results in increased expression of CSTDC1 mRNA (PMID 36189433)
- [mono-(2-ethylhexyl)phthalate co-treated with Tretinoin] results in increased expression of CTH mRNA (PMID 36189433)
- Lithium Chloride affects the reaction [mono-(2-ethylhexyl)phthalate affects the reaction [[Dexamethasone co-treated with Ascorbic Acid co-treated with beta-glycerophosphoric acid] affects the phosphorylation of CTNNB1 protein]] (PMID 28921615)
- Lycopene inhibits the reaction [mono-(2-ethylhexyl)phthalate results in decreased expression of CTNNB1 protein] (PMID 36087924)
- mono-(2-ethylhexyl)phthalate affects the reaction [[Dexamethasone co-treated with Ascorbic Acid co-treated with beta-glycerophosphoric acid] affects the expression of CTNNB1 mRNA] (PMID 28921615)
- mono-(2-ethylhexyl)phthalate affects the reaction [[Dexamethasone co-treated with Ascorbic Acid co-treated with beta-glycerophosphoric acid] affects the phosphorylation of CTNNB1 protein] (PMID 28921615)
- T 0070907 affects the reaction [mono-(2-ethylhexyl)phthalate affects the reaction [[Dexamethasone co-treated with Ascorbic Acid co-treated with beta-glycerophosphoric acid] affects the phosphorylation of CTNNB1 protein]] (PMID 28921615)
- [mono-(2-ethylhexyl)phthalate co-treated with Tretinoin] results in decreased expression of CTRB1 mRNA (PMID 36189433)
- [monoethyl phthalate co-treated with mono-(2-ethylhexyl)phthalate co-treated with monobutyl phthalate co-treated with monoisononylphthalate co-treated with mono-isobutyl phthalate co-treated with mono-benzyl phthalate] affects the expression of CTSC mRNA (PMID 39752319)
- [monoethyl phthalate co-treated with mono-(2-ethylhexyl)phthalate co-treated with monobutyl phthalate co-treated with monoisononylphthalate co-treated with mono-isobutyl phthalate co-treated with mono-benzyl phthalate] affects the expression of CTSF mRNA (PMID 39752319)
- [mono-(2-ethylhexyl)phthalate co-treated with Tretinoin] results in decreased expression of CTSW mRNA (PMID 36189433)
- [monoethyl phthalate co-treated with mono-(2-ethylhexyl)phthalate co-treated with monobutyl phthalate co-treated with monoisononylphthalate co-treated with mono-isobutyl phthalate co-treated with mono-benzyl phthalate] affects the expression of CXCL12 mRNA (PMID 39752319)
- [mono-(2-ethylhexyl)phthalate co-treated with Tretinoin] results in increased expression of CYB5R2 mRNA (PMID 36189433)
- [mono-(2-ethylhexyl)phthalate co-treated with Tretinoin] results in increased expression of CYCT mRNA (PMID 36189433)
- [monoethyl phthalate co-treated with mono-(2-ethylhexyl)phthalate co-treated with monobutyl phthalate co-treated with monoisononylphthalate co-treated with mono-isobutyl phthalate co-treated with mono-benzyl phthalate] affects the expression of CYFIP2 mRNA (PMID 39752319)
- [Genistein co-treated with mono-(2-ethylhexyl)phthalate] results in increased expression of CYP11A1 mRNA (PMID 27181934)
- [monoethyl phthalate co-treated with mono-(2-ethylhexyl)phthalate co-treated with mono-isobutyl phthalate co-treated with monoisononylphthalate co-treated with mono-benzyl phthalate] results in decreased expression of CYP11A1 mRNA (PMID 31884101)
- [monobutyl phthalate co-treated with mono-benzyl phthalate co-treated with mono-(2-ethylhexyl)phthalate co-treated with monoisononylphthalate] results in decreased expression of CYP17A1 mRNA (PMID 31015488)
- [monoethyl phthalate co-treated with mono-(2-ethylhexyl)phthalate co-treated with mono-isobutyl phthalate co-treated with monoisononylphthalate co-treated with mono-benzyl phthalate] results in decreased expression of CYP17A1 mRNA (PMID 31884101)
- [monobutyl phthalate co-treated with mono-benzyl phthalate co-treated with mono-(2-ethylhexyl)phthalate co-treated with monoisononylphthalate] results in increased expression of CYP19A1 mRNA (PMID 31015488)
- [monoethyl phthalate co-treated with mono-(2-ethylhexyl)phthalate co-treated with mono-isobutyl phthalate co-treated with monoisononylphthalate co-treated with mono-benzyl phthalate] results in decreased expression of CYP19A1 mRNA (PMID 31884101)
- [monoethyl phthalate co-treated with mono-(2-ethylhexyl)phthalate co-treated with mono-isobutyl phthalate co-treated with monoisononylphthalate co-treated with mono-benzyl phthalate] results in increased expression of CYP1A1 mRNA (PMID 31884101)
- 2-methyl-2H-pyrazole-3-carboxylic acid (2-methyl-4-o-tolylazophenyl)amide inhibits the reaction [mono-(2-ethylhexyl)phthalate results in decreased expression of CYP1B1 mRNA] (PMID 34954075)
- [monoethyl phthalate co-treated with mono-(2-ethylhexyl)phthalate co-treated with mono-isobutyl phthalate co-treated with monoisononylphthalate co-treated with mono-benzyl phthalate] results in decreased expression of CYP1B1 mRNA (PMID 31884101)
- [mono-(2-ethylhexyl)phthalate co-treated with Tretinoin] results in increased expression of CYP26A1 mRNA (PMID 36189433)
- [mono-(2-ethylhexyl)phthalate co-treated with Tretinoin] results in increased expression of CYP26B1 mRNA (PMID 36189433)
- [monoethyl phthalate co-treated with mono-(2-ethylhexyl)phthalate co-treated with monobutyl phthalate co-treated with monoisononylphthalate co-treated with mono-isobutyl phthalate co-treated with mono-benzyl phthalate] affects the expression of CYP26B1 mRNA (PMID 39752319)
- [mono-(2-ethylhexyl)phthalate co-treated with Tretinoin] results in increased expression of CYP26C1 mRNA (PMID 36189433)
- [mono-(2-ethylhexyl)phthalate co-treated with Tretinoin] results in increased expression of CYP2D22 mRNA (PMID 36189433)
- [mono-(2-ethylhexyl)phthalate co-treated with Tretinoin] results in decreased expression of CYP2F2 mRNA (PMID 36189433)
- [mono-(2-ethylhexyl)phthalate co-treated with Tretinoin] results in decreased expression of CYP4X1 mRNA (PMID 36189433)
- [mono-(2-ethylhexyl)phthalate co-treated with Tretinoin] results in increased expression of CYP7B1 mRNA (PMID 36189433)
- [mono-(2-ethylhexyl)phthalate co-treated with Tretinoin] results in increased expression of CYTIP mRNA (PMID 36189433)
- [mono-(2-ethylhexyl)phthalate co-treated with Tretinoin] results in increased expression of DACT2 mRNA (PMID 36189433)
- [monoethyl phthalate co-treated with mono-(2-ethylhexyl)phthalate co-treated with monobutyl phthalate co-treated with monoisononylphthalate co-treated with mono-isobutyl phthalate co-treated with mono-benzyl phthalate] affects the expression of DBF4 mRNA (PMID 39752319)
- [mono-(2-ethylhexyl)phthalate co-treated with Tretinoin] results in decreased expression of DBH mRNA (PMID 36189433)
- [monoethyl phthalate co-treated with mono-(2-ethylhexyl)phthalate co-treated with monobutyl phthalate co-treated with monoisononylphthalate co-treated with mono-isobutyl phthalate co-treated with mono-benzyl phthalate] affects the expression of DBI mRNA (PMID 39752319)
- [monoethyl phthalate co-treated with mono-(2-ethylhexyl)phthalate co-treated with monobutyl phthalate co-treated with monoisononylphthalate co-treated with mono-isobutyl phthalate co-treated with mono-benzyl phthalate] affects the expression of DBP mRNA (PMID 39752319)
- [monoethyl phthalate co-treated with mono-(2-ethylhexyl)phthalate co-treated with monobutyl phthalate co-treated with monoisononylphthalate co-treated with mono-isobutyl phthalate co-treated with mono-benzyl phthalate] affects the expression of DCC mRNA (PMID 39752319)
- [mono-(2-ethylhexyl)phthalate co-treated with Tretinoin] results in decreased expression of DCDC2A mRNA (PMID 36189433)
- [mono-(2-ethylhexyl)phthalate co-treated with Tretinoin] results in increased expression of DCLK3 mRNA (PMID 36189433)
- [mono-(2-ethylhexyl)phthalate co-treated with Tretinoin] results in increased expression of DCN mRNA (PMID 36189433)
